Roles of Bioactive Sphingolipids in Cancer Biology and Therapeutics
Roles of Bioactive Sphingolipids in Cancer Biology and Therapeutics. Sahar A. Saddoughi, et al. Subcell Biochem. ;49:413-440. PMC2636716, F2

generation of ceramide via the function of dhCerS. Recently identified dhCerS1–6 are responsible for the generation and determining the fatty-acid chain length of ceramide in the de novo pathway. For example, dhCerS1, previously known as LASS1, is responsible for generating dihydro-C18-ceramide, whereas CersS2 and CerS4 synthesize dihydro-C22-, C24-, and C26-ceramides. In addition, dihydro-C12-, C14- and C16-ceramides are generated by CerS5 and CerS6. These dihydro-ceramides are then desaturated to form ceramides by DES
